Relations of Homo sapiens POLR2M in Comparative Toxicogenomics Database, through Pathway Commons
Gene-to-gene relations here were derived automatically, often by joining two papers through a shared chemical. They need not mean that one gene acts on the other.

POLR2M has its state changed by OGA.
POLR2M is affected by (+)-catechin [PMID 24763279]; Copper [PMID 24690739]; FR900359 [PMID 37730182]; Selenium [PMID 19244175]; clothianidin [PMID 31626844]; cobalt dichloride [PMID 19376846]; dicrotophos [PMID 28302478]; disulfiram [PMID 24690739]; doxorubicin [PMID 29803840]; enzyme inhibitor [PMID 23301498]; isotretinoin [PMID 20436886]; methotrexate [PMID 24449571].